Main pathways and metabolic pathways of cuproptosis
Metal-related cell death and its application in pancreatic cancer. Chengchao Wang, et al. Expert Rev Mol Med. 2025;27(NA). PMC12671914, F2

Main pathways and metabolic pathways of cuproptosis. Excessive copper could directly lead to cuproptosis. Excessive copper entering mitochondria disrupts Fe-S cluster proteins, leading to mitochondrial damage and ultimately triggering cuproptosis. Excessive copper in the nucleus disrupts the Npl4-p97 pathway, leading to proteotoxic stress and cuproptosis

Possible Homo sapiens genes, matched automatically to the figure's text: CCS, ATP7A, MT-ATP8, AOX1, MT-CO1, SOD1
